kef (ZFIN:ZDB-GENE-070117-2142)
Organism: Danio rerio
Type: Gene Ontology causal activity model

Annotated activities:
- ZDB-GENE-070117-2142 acts causally upstream of or within developmental pigmentation [mutant phenotype: PMID 9007256]